MNXR198127: reaction in the MetaNetX namespace

Reaction: 7,8-dihydroneopterin 3'-phosphate + H2O = 7,8-dihydroneopterin + phosphate
Mass and charge balanced.
Compounds:
- 7,8-dihydroneopterin 3'-phosphate (MNXM1364433; chebi:58762), C9H12N5O7P, charge -2, SMILES NC1=NC2=C(N=C([C@H](O)[C@H](O)COP(=O)([O-])[O-])CN2)C(=O)N1
- H2O (WATER; mnx:WATER), H2O, charge 0, SMILES [H]O[H]
- 7,8-dihydroneopterin (MNXM1371237; chebi:17001), C9H13N5O4, charge 0, SMILES NC1=NC2=C(N=C([C@H](O)[C@H](O)CO)CN2)C(=O)N1
- phosphate (MNXM9; chebi:43474), HO4P, charge -2, SMILES [H]OP(=O)([O-])[O-]
EC numbers: 3.6.1; 3.6.1.-

The same reaction in each source database:
- KEGG R04621: 7,8-Dihydroneopterin + Orthophosphate <=> Dihydroneopterin phosphate + H2O
- MetaCyc DIHYDRONEOPTERIN-MONO-P-DEPHOS-RXN: 7,8-dihydroneopterin 3'-phosphate + H2O => D-erythro-7,8-dihydroneopterin + phosphate
- Rhea 25306: 7,8-dihydroneopterin + phosphate = 7,8-dihydroneopterin 3'-phosphate + H2O
